MNXR96583: Oligo-cellulose (6) transport via ABC system

Reaction: Cellulose (n=6 repeating units) (MNXM147446) [side 1] + H(+) (MNXM1) [side 1] + ADP (MNXM40333) [side 1] + phosphate (MNXM9) [side 1] = Cellulose (n=6 repeating units) (MNXM147446) [side 2] + ATP (MNXM3) [side 1] + H2O (WATER) [side 1]
Mass and charge balanced. Transport between compartments.

The same reaction in each source database:
- BiGG CEL6abc (Oligo-cellulose (6) transport via ABC system): ADP C10H12N5O10P2 [cytosol] + H+ [cytosol] + Phosphate [cytosol] + Cellulose (n=6 repeating units) [cytosol] = ATP C10H12N5O13P3 [cytosol] + H2O H2O [cytosol] + Cellulose (n=6 repeating units) [extracellular]
